Chloride channels as drug targets
Chloride channels as drug targets. Alan S. Verkman, et al. Nat Rev Drug Discov. ;8(2):153-171. PMC3601949, F1

a | Cystic fibrosis transmembrane conductance regulator (CFTR). Shown here are 12 membrane-spanning segments of CFTR plus two nucleotide binding domains (NBDs 1 and 2) and a regulatory R domain. CFTR activation involves cyclic AMP-dependent phosphorylation and binding of ATP molecules at the NBDs. b | The overall organization of voltage-gated chloride (ClC) channels is depicted, showing 18 segments (labelled A to R) most of which span the plasma membrane partially and in a strongly tilted configuration. Fast gating involves flipping of a pore-lining glutamate side chain into and out of the chloride pathway. Channels are arranged as dimers with a slow gate controlling the activity of both channels simultaneously. c | The calcium-activated chloride channel (CaCC) TMEM16A (anoctamin-1), with predicted topology showing eight transmembrane segments with cytosolic amino and carboxy termini. The mechanism of calcium activation is unknown. d | GABA (γ-aminobutyric acid) and glycine-gated chloride channels, showing pentameric channels formed by α, β and γ subunits. Each subunit has four transmembrane segments, with a large extracellular N terminus. The second transmembrane segment of each subunit contributes to the formation of the central pore. The N termini of the α and β subunits form the ligand binding site. Volume-sensitive chloride channels (not shown) have an unknown molecular structure. They activate upon cell swelling. CBS, cystathione β-synthase-related domain.
